TLRs, IFNARI and IFNARII induced IFN production pathway
Regulatory interplay between deubiquitinating enzymes and cytokines. Bean Woo, et al. Cytokine Growth Factor Rev. 2019 Aug;48:40-51. PMC7108389, F3

TLRs, IFNARI and IFNARII induced IFN production pathway. PAMPs, IFN-α and IFN-β stimulate TLR4 and IFNAR I & II receptors respectively to induce IFN production as well as NF-κB activation. DUBs that play a role in these pathways are indicated in the figure to show the mechanism of their action.

Candidate Homo sapiens genes, from OCR of the figure and alias matching: USP25, CYLD, USP18, TYK2, JAK1, FADD, RIPK1, TRAF2, TRADD, TRAF6, IRF9, TAB1, TAB2, TAB3, STAT1, STAT2
